Reaction: alpha,alpha-trehalose (MNXM1364185) + octadecanoate (MNXM236) + 4 tri-methyl-lignoceric-acid-TB (MNXM7838) = Penta-acyl trehalose (MNXM8996) + 5 H2O (WATER)
Not balanced or not checked.
Compounds:
- alpha,alpha-trehalose (MNXM1364185; chebi:16551), C12H22O11, charge 0, SMILES OC[C@H]1O[C@H](O[C@H]2O[C@H](CO)[C@@H](O)[C@H](O)[C@H]2O)[C@H](O)[C@@H](O)[C@@H]1O
- octadecanoate (MNXM236; chebi:25629), C18H35O2, charge -1, SMILES CCCCCCCCCCCCCCCCCC(=O)[O-]
- tri-methyl-lignoceric-acid-TB (MNXM7838; seedM:cpd16998)
- Penta-acyl trehalose (MNXM8996; biggM:pat)
- H2O (WATER; mnx:WATER), H2O, charge 0, SMILES [H]O[H]

The same reaction in each source database:
- ModelSEED: 5 H+ + TRHL + ocdca + 4 tri-methyl-lignoceric-acid-TB = 5 H2O + penta-acyl trehalose

Names: penta-acyl-trehalose-synthesis; PATS

Source identifiers: ModelSEED rxn13517
MetaNetX MNXR137558
